Data on one enzyme class from the literature (BRENDA) (part 2 of 3)
Reaction: a nucleoside diphosphate + H2O = a nucleoside phosphate + phosphate
Substrates and products in Glycine max: ADP + H2O -> AMP + phosphate (ADPase activity of GS52 is consistently more than 1.5fold higher than the ATPase activity) [Tanaka 2011]; ATP + 2 H2O -> AMP + 2 phosphate (ADPase activity of GS52 is consistently more than 1.5fold higher than the ATPase activity) [Tanaka 2011]; CTP + 2 H2O -> CMP + 2 phosphate [Tanaka 2011]; GDP + H2O -> GMP + phosphate [Tanaka 2011]; GTP + 2 H2O -> GMP + 2 phosphate [Tanaka 2011]; ITP + 2 H2O -> IMP + 2 phosphate [Tanaka 2011]; GS52 enzyme exhibits broad substrate specificity, but its activity on pyrimidine nucleotides and diphosphate nucleotides is significantly higher than on ATP due to low specificity for the adenine base within the substrate binding pocket of the enzyme. No hydrolytic activity with AMP [Tanaka 2011]; UDP + H2O -> UMP + phosphate [Tanaka 2011]; UTP + 2 H2O -> UMP + 2 phosphate [Tanaka 2011]
Metals and ions in Glycine max: Ca2+ (the most effective activating divalent cation) [Tanaka 2011]; activating cations in descending effectivity order: Ca2+, Mg2+, Ni2+, Co2+ = Mn2+ = Cd2+, Zn2+ = Cu2+ for ATPase activity, and Ca2+, Mg2+, Ni2+ = Co2+, Mn2+ = Cu2+, Cd2+ = Zn2+ for ADPase activity [Tanaka 2011]
Inhibitors (-) in Glycine max: EDTA (complete inhibition at 1 M) [Tanaka 2011]
KM in Glycine max: 0.309 mM for ADP (pH and temperature not specified in the publication) [Tanaka 2011]; 0.424 mM for ATP (pH and temperature not specified in the publication) [Tanaka 2011]
kcat/KM in Glycine max: 1.28 mM-1 s-1 for ATP (pH and temperature not specified in the publication) [Tanaka 2011]; 3.02 mM-1 s-1 for ADP (pH and temperature not specified in the publication) [Tanaka 2011]
Function in Glycine max: evolution (GS52 is a member of the NTPDase/apyrase family) [Tanaka 2011]; physiological function (important role for the Glycine max ecto-apyrase GS52 in rhizobial root hair infection and root nodule formation) [Tanaka 2011]
Source tissue in Glycine max: root [Tanaka 2011]; root hair [Tanaka 2011]; root nodule [Tanaka 2011]
Variants in Glycine max: D209A (site-directed mutagenesis, the mutant enzyme shows reduced activity compared to the wild-type enzyme) [Tanaka 2011]; E182A (site-directed mutagenesis, the mutant enzyme shows reduced activity compared to the wild-type enzyme) [Tanaka 2011]; Q216A (site-directed mutagenesis, the mutant enzyme shows reduced activity compared to the wild-type enzyme) [Tanaka 2011]; S214A (site-directed mutagenesis, the mutant enzyme shows reduced activity compared to the wild-type enzyme) [Tanaka 2011]
Subunits in Glycine max: GS52 apyrase structure modeling of apo-form and tertiary complex with the nonhydrolyzable ATP analogue AMPPNP and cofactor Ca2+, overview [Tanaka 2011]
Cloning in Glycine max: quantitative real-time RT-PCR expression analysis, recombinant expression of HA-tagged wild-type and mutant enzymes in transgenic soybean roots via Agrobacterium rhizogenes-mediated hairy root transformation, expression of His-tagged wild-type and mutant enzymes in Escherichia coli [Tanaka 2011]
Purification in Glycine max: recombinant His-tagged wild-type and mutant enzymes from Escherichia coli [Tanaka 2011]
Substrates and products in Acer pseudoplatanus: GDP + H2O -> GMP + phosphate (110% of the activity with IDP) [Mikami 2001]; IDP + H2O -> IMP + phosphate [Mikami 2001]; UDP + H2O -> UMP + phosphate (90% of the activity with UDP) [Mikami 2001]
Metals and ions in Acer pseudoplatanus: Ca2+ (required) [Mikami 2001]; Co2+ (required) [Mikami 2001]; Mg2+ (required) [Mikami 2001]; Mn2+ (required) [Mikami 2001]; Zn2+ (20% of the activity with Mg2+) [Mikami 2001]
Inhibitors (-) in Acer pseudoplatanus: ATP (IC50 for isoenzyme 1 is 6.5 mM, IC50 for isoenzyme 2 is 4.0 mM) [Mikami 2001]; EDTA [Mikami 2001]; no inhibition by 10 mM ascorbate, 80 mM molybdate, 20 mM KF or 10 mM vanadate [Mikami 2001]
IC50 in Acer pseudoplatanus: 4 mM for ATP (IC50 for isoenzyme 2 is 4.0 mM) [Mikami 2001]; 6.5 mM for ATP (IC50 for isoenzyme 1 is 6.5 mM) [Mikami 2001]
KM in Acer pseudoplatanus: 0.45 mM for GDP (isoenzyme 1) [Mikami 2001]; 0.53 mM for UDP (isoenzyme 2) [Mikami 2001]; 0.65 mM for IDP (isoenzyme 1) [Mikami 2001]; 0.68 mM for IDP (isoenzyme 2) [Mikami 2001]; 0.77 mM for GDP (isoenzyme 2) [Mikami 2001]; 0.8 mM for UDP (isoenzyme 1) [Mikami 2001]
Specific activity in Acer pseudoplatanus: 2.2 µmol/min/mg (isoform 1) [Mikami 2001]; 2.8 µmol/min/mg (isoform 2) [Mikami 2001]
Localisation in Acer pseudoplatanus: Golgi membrane (bound to) [Mikami 2001]
Source tissue in Acer pseudoplatanus: cell culture [Mikami 2001]
Subunits in Acer pseudoplatanus: monomer (1 * 50000, SDS-PAGE) [Mikami 2001]
Molecular weight in Acer pseudoplatanus: 50000 Da (gel filtration) [Mikami 2001]
pH optimum in Acer pseudoplatanus: 7 [Mikami 2001]
Thermal stability in Acer pseudoplatanus: 40 °C (stable, isoenzyme 1 and 2) [Mikami 2001]
Purification in Acer pseudoplatanus: two isoforms [Mikami 2001]
Substrates and products in Homo sapiens: ADP + H2O -> AMP + phosphate (24.4% of the specific activity with GDP) [Ivanenkov 2003]; CDP + H2O -> CMP + phosphate (12.9% of the specific activity with GDP) [Ivanenkov 2003]; CTP + H2O -> CDP + phosphate (3.8% of the specific activity with GDP) [Ivanenkov 2003]; GDP + H2O -> GMP + phosphate (best substrate) [Ivanenkov 2003]; GTP + H2O -> GDP + phosphate (4.4% of the specific activity with GDP) [Ivanenkov 2003]; IDP + H2O -> IMP + phosphate (55.5% of the specific activity with GDP) [Ivanenkov 2003]; ITP + H2O -> IDP + phosphate (6% of the specific activity with GDP) [Ivanenkov 2003]; no activity with ATP [Ivanenkov 2003]; UDP + H2O -> UMP + phosphate (19.8% of the specific activity with GDP) [Ivanenkov 2003]; UTP + H2O -> UDP + phosphate (1.2% of the specific activity with GDP) [Ivanenkov 2003]
Metals and ions in Homo sapiens: Ca2+ (activates, slightly more effective than Mg2+) [Ivanenkov 2003]; Mg2+ (activates, slightly less effective than Ca2+) [Ivanenkov 2003]
Inhibitors (-) in Homo sapiens: iodoacetamide [Ivanenkov 2003]
KM in Homo sapiens: 0.13 mM for GDP (in presence of Ca2+, wild-type and mutant enzyme) [Ivanenkov 2003]
Source tissue in Homo sapiens: brain [Ivanenkov 2003]
Post-translational modification in Homo sapiens: glycoprotein (nevertheless the bacterially expressed refolded enzyme is not glycosylated, it has high specific activity, indicating that glycosylation is not essential for folding or nucleotidase activity of NTPDase6) [Ivanenkov 2003]
Variants in Homo sapiens: C139S (mutant enzyme lacking the single free sulfhydryl is more stable than the wild-type enzyme under refolding conditions, 10-15°C, 2-3 days. The mutant enzyme is less susceptible to oxidative inactivation than the wild-type enzyme) [Ivanenkov 2003]
Subunits in Homo sapiens: x * 43000, SDS-PAGE [Ivanenkov 2003]
Molecular weight in Homo sapiens: 43000 Da (x * 43000, SDS-PAGE) [Ivanenkov 2003]
pH optimum in Homo sapiens: 7-7.4 [Ivanenkov 2003]
pH range in Homo sapiens: 6.7-7.8 (pH 6.7: about 50% of maximal activity with Mg2+ or Ca2+, about 80% of maximal activity with Ca2+, about 70% of maximal activity with Mg2+) [Ivanenkov 2003]
Stability in Homo sapiens: mutant enzyme C139S lacking the single free sulfhydryl is more stable than the wild-type enzyme under refolding conditions, 10-15°C, 2-3 days [Ivanenkov 2003]
Oxidation stability in Homo sapiens: the mutant enzyme C139S is less susceptible to oxidative inactivation than the wild-type enzyme [Ivanenkov 2003]
Cloning in Homo sapiens: expression in Escherichia coli BL21(DE3), refolding of the enzyme from bacterial inclusion bodies [Ivanenkov 2003]
Renaturation in Homo sapiens: refolding of the enzyme from bacterial inclusion bodies. For wild-type enzyme optimal refolding ocurs at 10-15°C over 2-3 days [Ivanenkov 2003]
Natural substrates and products in Arabidopsis thaliana: GDP + H2O -> GMP + phosphate [Chiu 2015]; UDP + H2O -> UMP + phosphate [Chiu 2015]
Substrates and products in Arabidopsis thaliana: isozymes AtAPY1 and AtAPY2 appear to have a substrate preference for NDPs. AtAPY1 exhibits a clear preference towards substrate UDP, supporting previous reports indicating that it functions as UDP/GDPase [Chiu 2015]; isozymes AtAPY1 and AtAPY2 appear to have a substrate preference for NDPs. AtAPY2 exhibits a clear preference towards the substrate UDP/GDP, supporting previous reports indicating that it functions as UDP/GDPase [Chiu 2015]
Function in Arabidopsis thaliana: evolution (the seven member Arabidopsis apyrase family contains representatives in each clade and are clustered into the AtAPY1-2 clade I (GDA1-like), the AtAPY3-6 (clade II) and AtAPY7 in clade III. The clade I (GDA-like) Arabidopsis members (AtAPY1 andAtAPY2) form a distinct clade with the other characterized plant apyrases, human apyrases and the yeast GDA1 enzyme. The protein structure of the seven Arabidopsis apyrase proteins outline the apyrase conserved domain GDA1_CD39 and predicted transmembrane helices) [Chiu 2015]; malfunction (immunochemical and genetic suppression of AtAPY1 and AtAPY2 results in an increase in extracellular ATP) [Chiu 2015]; metabolism (roles of the Arabidopsis thaliana apyrase family in regulating endomembrane NDP/NMP homoeostasis, overview. The AtAPY1-6 Arabidopsis thaliana enzymes all exhibit classic apyrase-like NTPase and/or NDPases activities, with an absence of NMP activity) [Chiu 2015]; physiological function (both AtAPY1 and AtAPY2 have been shown to play numerous physiological roles in pollen development, vegetative growth and stomata opening/closure. AtAPY1 and AtAPY2 function as plant endo-apyrases and are necessary for lumenal glycosylation. The Arabidopsis apyrases family members have possible roles in regulating endomembrane NDP/NMP (nucleoside monophosphate) homoeostasis. AtAPY 1 and AtAPY2 are able to function as internal Golgi lumenal NDPases) [Chiu 2015]
Localisation in Arabidopsis thaliana: Golgi lumen (isozyme AtAPY1 is able to function as internal Golgi lumenal NDPase) [Chiu 2015]; Golgi lumen (isozyme AtAPY2 is able to function as internal Golgi lumenal NDPase) [Chiu 2015]; membrane (plant members of the GDA-like clade, such as isozymes AtAPY1 and AtAPY2, are typical type II membrane proteins) [Chiu 2015]; microsome [Chiu 2015]
Source tissue in Arabidopsis thaliana: pollen [Chiu 2015]; stoma [Chiu 2015]
Variants in Arabidopsis thaliana: when clade I Arabidopsis apyrases are expressed in the DELTAynd1DELTAgda1 dKO Saccharomyces cerevisiae mutant, both AtAPY1 and AtAPY2 are able to complement the growth phenotype compared to the yeast mutant harbouring the empty vector [Chiu 2015]
pH optimum in Arabidopsis thaliana: 6.5 (assay at) [Chiu 2015]
Temperature optimum in Arabidopsis thaliana: 22 °C (assay at room temperature) [Chiu 2015]
Cloning in Arabidopsis thaliana: gene AtAPY1, sequence comparisons and phylogenetic analysis [Chiu 2015]; gene AtAPY2, sequence comparisons and phylogenetic analysis [Chiu 2015]
Natural substrates and products in Thermus thermophilus: ADP + H2O -> AMP + phosphate [Tomoike 2016]; CDP + H2O -> CMP + phosphate [Tomoike 2016]; the TTHA1091 protein does not possess ADK activity but instead possesses adenosine diphosphatase (ADPase) activity [Tomoike 2016]
Substrates and products in Thermus thermophilus: ADP + H2O -> AMP + phosphate (best substrate) [Tomoike 2016]; CDP + H2O -> CMP + phosphate (higher activity) [Tomoike 2016]; dADP + H2O -> dAMP + phosphate (very low activity) [Tomoike 2016]; dGDP + H2O -> dGMP + phosphate (very low activity) [Tomoike 2016]; GDP + H2O -> GMP + phosphate (very low activity) [Tomoike 2016]; the enzyme encoded by TTHA1091 shows degradation of ADP to AMP and thus possesses adenosine diphosphatase (ADPase) activity, but it does not catalyse the phosphorylation of adenosine when ATP or ADP are used as phosphate donors. The ADPase activity is specific for ADP and CDP. No or poor activity with UDP, TDP, and dCDP, substrate specificity, overview [Tomoike 2016]
Inhibitors (-) in Thermus thermophilus: Ca2+ (about 90% inhibition at 10 mM) [Tomoike 2016]; Mg2+ (complete inhibition at 10 mM) [Tomoike 2016]; Mn2+ (complete inhibition at 10 mM) [Tomoike 2016]; the ADPase activity is inhibited by divalent cations [Tomoike 2016]
Function in Thermus thermophilus: evolution (the enzyme is a family member of the COG1839 family, defined as adenosine-specific kinase family based on structural analysis and the adenosine-binding ability) [Tomoike 2016]; structure comparison of homologous structures of TTHA1091 protein (PDB ID 1VGG) and PAE2307 protein (PDB ID 1WVQ, from Pyrobaculum aerophilum strain ATCC 51768), overview. The model structure also suggests that the beta-phosphate group of ADP (and CDP) can be located near His80 [Tomoike 2016]
pH optimum in Thermus thermophilus: 8 (assay at) [Tomoike 2016]
Temperature optimum in Thermus thermophilus: 70 °C (assay at) [Tomoike 2016]
Crystal structure in Thermus thermophilus: crystal structure comparison of homologous structures of TTHA1091 protein (PDB ID 1VGG) and PAE2307 protein (PDB ID 1WVQ, from Pyrobaculum aerophilum strain ATCC 51768), overview [Tomoike 2016]
Substrates and products in Caenorhabditis elegans: GDP + H2O -> GMP + phosphate [Uccelletti 2004, Nishiwaki 2004]; UDP + H2O -> UMP + phosphate [Uccelletti 2004, Nishiwaki 2004]; ADP + H2O -> AMP + phosphate [Nishiwaki 2004]
Metals and ions in Caenorhabditis elegans: Ca2+ (10 mM, stimulation) [Uccelletti 2004]; Mg2+ (10 mM, stimulation) [Uccelletti 2004]; Mn2+ (10 mM, stimulation) [Uccelletti 2004]
Activators (+) in Caenorhabditis elegans: no enzymatic activity in the presence of EDTA [Uccelletti 2004]
KM in Caenorhabditis elegans: 0.18 mM for UDP (at pH 8.0 in the presence of 10 mM Ca2+) [Uccelletti 2004]
Localisation in Caenorhabditis elegans: membrane [Uccelletti 2004, Nishiwaki 2004]
Molecular weight in Caenorhabditis elegans: 53000 Da (SDS-PAGE) [Nishiwaki 2004]
pH optimum in Caenorhabditis elegans: 7.5 (with GDP as substrate) [Uccelletti 2004]; 8 (with UDP as substrate) [Uccelletti 2004]
Cloning in Caenorhabditis elegans: expressed in Saccharomyces cerevisiae gda1-null mutant [Uccelletti 2004]
Natural substrates and products in Toxoplasma gondii: ADP + H2O -> AMP + phosphate (best substrate) [Krug 2013]
Metals and ions in Toxoplasma gondii: Mg2+ (required) [Krug 2013]
KM in Toxoplasma gondii: 0.322 mM for ADP (mutant enzyme E493G, at pH 7.4, temperature not specified in the publication) [Krug 2013]; 0.36 mM for ADP (mutant enzyme R492G/E493G, at pH 7.4, temperature not specified in the publication) [Krug 2013]; 1.17 mM for ADP (wild type enzyme, at pH 7.4, temperature not specified in the publication) [Krug 2013]; 2.1 mM for ADP (mutant enzyme R492G, at pH 7.4, temperature not specified in the publication) [Krug 2013]
kcat in Toxoplasma gondii: 93 s-1 for ADP (mutant enzyme R492G/E493G, at pH 7.4, temperature not specified in the publication) [Krug 2013]; 109 s-1 for ADP (mutant enzyme E493G, at pH 7.4, temperature not specified in the publication) [Krug 2013]; 238 s-1 for ADP (wild type enzyme, at pH 7.4, temperature not specified in the publication) [Krug 2013]; 570 s-1 for ADP (mutant enzyme R492G, at pH 7.4, temperature not specified in the publication) [Krug 2013]
kcat/KM in Toxoplasma gondii: 204 mM-1 s-1 for ADP (wild type enzyme, at pH 7.4, temperature not specified in the publication) [Krug 2013]; 254 mM-1 s-1 for ADP (mutant enzyme R492G/E493G, at pH 7.4, temperature not specified in the publication) [Krug 2013]; 270 mM-1 s-1 for ADP (mutant enzyme R492G, at pH 7.4, temperature not specified in the publication) [Krug 2013]; 340 mM-1 s-1 for ADP (mutant enzyme E493G, at pH 7.4, temperature not specified in the publication) [Krug 2013]
Variants in Toxoplasma gondii: E493G (the mutant of isoform NTPDase1 shows conversion of ATP/ADP specificity compared to the wild type enzyme) [Krug 2013]; R492G (the mutant of isoform NTPDase1 shows conversion of ATP/ADP specificity compared to the wild type enzyme) [Krug 2013]; R492G/E493G (the mutant of isoform NTPDase1 shows conversion of ATP/ADP specificity compared to the wild type enzyme) [Krug 2013]
Crystal structure in Toxoplasma gondii: in complex with (alpha,beta)-imido-ADP and in the presence of Mg2+ ions, hanging drop vapor diffusion method, using Tris (pH 8.2-8.8, 100 mM), MgCl2 (50 mM), and pentaerythritol propoxylate (17/8 PO/OH, 23-25%, (v/v)) [Krug 2013]
Natural substrates and products in Candida albicans / Pichia kudriavzevii: GDP + H2O -> GMP + phosphate [Delgado-Carmona 2015]; UDP + H2O -> UMP + phosphate [Delgado-Carmona 2015]
Metals and ions in Candida albicans / Pichia kudriavzevii: Ca2+ (required) [Delgado-Carmona 2015]
Inhibitors (-) in Candida albicans / Pichia kudriavzevii: H2O2 (in the presence of H2O2, UDPase activity is lower than that of GDPase. GDPase activity significantly decreases at high concentrations. Inverse relationship between the decline in UDPase activity and the increase in the concentration of H2O2) [Delgado-Carmona 2015]; menadione [Delgado-Carmona 2015]; GDPase and UDPase activities are generally affected by H2O2 and the superoxide ion generated by menadione [Delgado-Carmona 2015]; superoxide (GDPase activity significantly decreases at high concentrations) [Delgado-Carmona 2015]
Function in Candida albicans / Pichia kudriavzevii: metabolism (the organism shows a basic mechanism to cope with oxidative stress, suggesting that the pathogen might activate mechanisms for UDPase synthesis at lower concentrations of superoxide. Differential response to oxidative stress by different Candida species, overview) [Delgado-Carmona 2015]; physiological function (the terminal processing of proteins and lipids occurs in the Golgi apparatus and involves the transport of sugar nucleotides into the Golgi lumen by specific carriers and the accumulation of nucleoside diphosphates (NDPs) as a result of oligosaccharide-protein glycosyltransferase activity. NDPs are converted into the corresponding nucleoside monophosphates (NMPs) by nucleoside diphosphatases (NDPases), thus relieving inhibition of sugar transferases. NMPs are then exchanged for equimolecular amounts of cytosolic sugar nucleotides by antiport transport systems. NDPases, commonly GDPase and UDPase, thus play a critical role in glycoprotein maturation and may influence fungal pathogenesis, morphogenesis, and cell wall properties) [Delgado-Carmona 2015]
Localisation in Candida albicans / Pichia kudriavzevii: microsome [Delgado-Carmona 2015]
pH optimum in Candida albicans / Pichia kudriavzevii: 7.5 (assay at) [Delgado-Carmona 2015]
Temperature optimum in Candida albicans / Pichia kudriavzevii: 37 °C (assay at) [Delgado-Carmona 2015]
Natural substrates and products in Candida parapsilosis / [Candida] glabrata: GDP + H2O -> GMP + phosphate [Delgado-Carmona 2015]; UDP + H2O -> UMP + phosphate [Delgado-Carmona 2015]
Metals and ions in Candida parapsilosis / [Candida] glabrata: Ca2+ (required) [Delgado-Carmona 2015]
Inhibitors (-) in Candida parapsilosis / [Candida] glabrata: H2O2 (in the presence of H2O2, UDPase activity is lower than that of GDPase. GDPase activity significantly decreases at high concentrations. Inverse relationship between the decline in UDPase activity and the increase in the concentration of H2O2) [Delgado-Carmona 2015]; menadione (UDPase activity increases at lower concentrations of the oxidant and decreases at higher concentrations) [Delgado-Carmona 2015]; GDPase and UDPase activities are generally affected by H2O2 and the superoxide ion generated by menadione [Delgado-Carmona 2015]; superoxide (GDPase activity significantly decreases at high concentrations) [Delgado-Carmona 2015]
Function in Candida parapsilosis / [Candida] glabrata: metabolism (the organism shows a basic mechanism to cope with oxidative stress, suggesting that the pathogen might activate mechanisms for UDPase synthesis at lower concentrations of superoxide. Differential response to oxidative stress by different Candida species, overview) [Delgado-Carmona 2015]; physiological function (the terminal processing of proteins and lipids occurs in the Golgi apparatus and involves the transport of sugar nucleotides into the Golgi lumen by specific carriers and the accumulation of nucleoside diphosphates (NDPs) as a result of oligosaccharide-protein glycosyltransferase activity. NDPs are converted into the corresponding nucleoside monophosphates (NMPs) by nucleoside diphosphatases (NDPases), thus relieving inhibition of sugar transferases. NMPs are then exchanged for equimolecular amounts of cytosolic sugar nucleotides by antiport transport systems. NDPases, commonly GDPase and UDPase, thus play a critical role in glycoprotein maturation and may influence fungal pathogenesis, morphogenesis, and cell wall properties) [Delgado-Carmona 2015]
Localisation in Candida parapsilosis / [Candida] glabrata: microsome [Delgado-Carmona 2015]
pH optimum in Candida parapsilosis / [Candida] glabrata: 7.5 (assay at) [Delgado-Carmona 2015]
Temperature optimum in Candida parapsilosis / [Candida] glabrata: 37 °C (assay at) [Delgado-Carmona 2015]
Natural substrates and products in Sporothrix schenckii: GDP + H2O -> GMP + phosphate [Lopez-Esparza 2013]
Source tissue in Sporothrix schenckii: mycelium [Lopez-Esparza 2013]
Subunits in Sporothrix schenckii: x * 61580, calculated from amino acid sequence [Lopez-Esparza 2013]
Molecular weight in Sporothrix schenckii: 61580 Da (x * 61580, calculated from amino acid sequence) [Lopez-Esparza 2013]
Cloning in Sporothrix schenckii: expressed in a Saccharomyces cerevisiae gda1 null mutant [Lopez-Esparza 2013]
Natural substrates and products in Pyrobaculum aerophilum: ADP + H2O -> AMP + phosphate [Tomoike 2016]; CDP + H2O -> CMP + phosphate [Tomoike 2016]
Function in Pyrobaculum aerophilum: evolution (the enzyme is a family member of the COG1839 family, defined as adenosine-specific kinase family based on structural analysis and the adenosine-binding ability) [Tomoike 2016]; structure comparison of homologous structures of TTHA1091 protein (PDB ID 1VGG, from Thermus thermophilus strain HB8) and PAE2307 protein (PDB ID 1WVQ), overview. The model structure also suggests that the beta-phosphate group of ADP (and CDP) can be located near His80 [Tomoike 2016]
Crystal structure in Pyrobaculum aerophilum: crystal structure comparison of homologous structures of TTHA1091 protein (PDB ID 1VGG, from Thermus thermophilus strain HB8) and PAE2307 protein (PDB ID 1WVQ), overview [Tomoike 2016]
Substrates and products in Sus scrofa: CDP + H2O -> CMP + phosphate [Pinsley 1973]; GDP + H2O -> GMP + phosphate [Pinsley 1973]; IDP + H2O -> IMP + phosphate [Pinsley 1973]; UDP + H2O -> UMP + phosphate [Pinsley 1973]
Localisation in Sus scrofa: microsome [Pinsley 1973]
Source tissue in Sus scrofa: liver [Pinsley 1973]
Molecular weight in Sus scrofa: 155000 Da (gel filtration) [Pinsley 1973]
Natural substrates and products in Thermus thermophilus ATCC 27634 / Thermus thermophilus DSM 579: ADP + H2O -> AMP + phosphate [Tomoike 2016]; the TTHA1091 protein does not possess ADK activity but instead possesses adenosine diphosphatase (ADPase) activity [Tomoike 2016]
Substrates and products in Thermus thermophilus ATCC 27634 / Thermus thermophilus DSM 579: ADP + H2O -> AMP + phosphate (best substrate) [Tomoike 2016]; GDP + H2O -> GMP + phosphate (very low activity) [Tomoike 2016]; the enzyme encoded by TTHA1091 shows degradation of ADP to AMP and thus possesses adenosine diphosphatase (ADPase) activity, but it does not catalyse the phosphorylation of adenosine when ATP or ADP are used as phosphate donors. The ADPase activity is specific for ADP and CDP. No or poor activity with UDP, TDP, and dCDP, substrate specificity, overview [Tomoike 2016]
Natural substrates and products in Staphylococcus aureus N315: GDP + H2O -> GMP + phosphate [Imae 2016]
Substrates and products in Staphylococcus aureus N315: ADP + H2O -> AMP + phosphate (high activity) [Imae 2016]; GDP + H2O -> GMP + phosphate (moderate activity) [Imae 2016]; purified SA1684 protein has Mn2+- or Co2+-dependent hydrolyzing activity against nucleoside diphosphates. The enzyme shows or poor activity with NTPS or NMPs, substrate specificity, overview [Imae 2016]; TDP + H2O -> TMP + phosphate (moderate activity) [Imae 2016]
Natural substrates and products in Mus musculus 129 SVJ x C57 BL/6: ADP + H2O -> AMP + phosphate [Kauffenstein 2010]; ATP + 2 H2O -> AMP + 2 phosphate [Kauffenstein 2010]; the enzyme specifically binds to P2Y1 and P2Y2 receptors [Kauffenstein 2010]; UTP + H2O -> UDP + phosphate [Kauffenstein 2010]
Natural substrates and products in Mus musculus C57BL/6: ATP + H2O -> ADP + phosphate [Martin-Satue 2009]
Substrates and products in Mus musculus C57BL/6: NTPDase1 hydrolyzes ATP and ADP at a similar rate [Martin-Satue 2009]
Localisation in Oryctolagus cuniculus: microsome [Finch 1979]
Source tissue in Oryctolagus cuniculus: liver [Finch 1979]

Enzyme: EC 3.6.1.6: nucleoside diphosphate phosphatase.
Protein in Glycine max: studied in [Tanaka 2011]
Names used in Glycine max: ecto-apyrase [Tanaka 2011]; GS52 [Tanaka 2011]
Protein in Acer pseudoplatanus: studied in [Mikami 2001]
Names used in Acer pseudoplatanus: IDPase [Mikami 2001]
Protein in Homo sapiens: ENTPD6 (O75354) [Ivanenkov 2003]
Names used in Homo sapiens: NTPDase6 [Ivanenkov 2003]; NTPDase6 (CD39L2) nucleotidase [Ivanenkov 2003]
Protein in Arabidopsis thaliana: APY2 (Q9SPM5), APY1 (Q9SQG2) (APY2 (Q9SPM5): cf. EC 3.6.1.5; APY1 (Q9SQG2): cf. EC 3.6.1.5) [Chiu 2015]
Names used in Arabidopsis thaliana: At3g04080 (locus name) [Chiu 2015]; At5g18280 (locus name) [Chiu 2015]; AtAPY1 [Chiu 2015]; AtAPY2 [Chiu 2015]; lumenal NDPase [Chiu 2015]; see also EC 3.6.1.5 [Chiu 2015]; NTPDase [Chiu 2015]
Protein in Thermus thermophilus: TTHA1091 (Q5SJC3) [Tomoike 2016]
Names used in Thermus thermophilus: adenosine diphosphatase [Tomoike 2016]; ADPase [Tomoike 2016]; TTHA1091 [Tomoike 2016]
Protein in Caenorhabditis elegans: strains N2 and RE666 [Uccelletti 2004]; studied in [Nishiwaki 2004]
Names used in Caenorhabditis elegans: lumenal ecto-nucleoside di-phosphohydrolase [Uccelletti 2004]; lumenal uridine diphosphatase [Uccelletti 2004]; UDA-1 [Uccelletti 2004]; MIG-23 [Nishiwaki 2004]; NDPase [Nishiwaki 2004]
Protein in Toxoplasma gondii: NTP1 (Q27895) [Krug 2013]
Names used in Toxoplasma gondii: NTPDase1 [Krug 2013]
Protein in Candida albicans / Pichia kudriavzevii: clinical isolate from Mexico [Delgado-Carmona 2015]
Names used in Candida albicans / Pichia kudriavzevii: GDPase [Delgado-Carmona 2015]; GDPase/UDPase [Delgado-Carmona 2015]; NDPase [Delgado-Carmona 2015]; UDPase [Delgado-Carmona 2015]
Protein in Candida parapsilosis / [Candida] glabrata: clinical isolate from Mexico [Delgado-Carmona 2015]
Names used in Candida parapsilosis / [Candida] glabrata: GDPase [Delgado-Carmona 2015]; GDPase/UDPase [Delgado-Carmona 2015]; NDPase [Delgado-Carmona 2015]; UDPase [Delgado-Carmona 2015]
Protein in Sporothrix schenckii: studied in [Lopez-Esparza 2013]
Names used in Sporothrix schenckii: GDA1 [Lopez-Esparza 2013]; guanosine diphosphatase [Lopez-Esparza 2013]; Nucleoside diphosphatase [Lopez-Esparza 2013]
Protein in Pyrobaculum aerophilum: PAE2307 (Q8ZVF7) [Tomoike 2016]
Names used in Pyrobaculum aerophilum: adenosine diphosphatase [Tomoike 2016]; ADPase [Tomoike 2016]; PAE2307 [Tomoike 2016]
Protein in Sus scrofa: studied in [Pinsley 1973]
Protein in Thermus thermophilus ATCC 27634 / Thermus thermophilus DSM 579: TTHA1091 (Q5SJC3) [Tomoike 2016]
Protein in Staphylococcus aureus N315: SA1684 (Q7A4T2) [Imae 2016]
Protein in Mus musculus 129 SVJ x C57 BL/6: studied in [Kauffenstein 2010]
Protein in Mus musculus C57BL/6: C57BL/6 mice [Martin-Satue 2009]; studied in [Lavoie 2011]
Protein in Oryctolagus cuniculus: studied in [Finch 1979]

References:
[Finch 1979] Finch, S.A.E.; Slater, T.F.; Stier, A. Nucleotide metabolism by microsomal UDP-glucuronyltransferase and nucleoside diphosphatase as determined by 31P nuclear-magnetic resonance spectroscopy (1979), Biochem. J., 177, 925-930.
[Pinsley 1973] Pinsley, C.L.; Scrutton, M.C. Nucleoside diphosphatase from pig liver: purification and some properties (1973), Arch. Biochem. Biophys., 158, 331-345.
[Ivanenkov 2003] Ivanenkov, V.V.; Murphy-Piedmonte, D.M.; Kirley, T.L. Bacterial expression,characterization, and disulfide bond determination of soluble human NTPDase6 (CD39L2) nucleotidase: implications for structure and function (2003), Biochemistry, 42, 11726-11735.
[Mikami 2001] Mikami, S.; Suganuma, R.; Hori, H.; Mitsui, T. Purification and characterization of Golgi membrane-bound nucleoside diphosphatase from suspension-cultured cells of sycamore (Acer pseudoplatanus L.) (2001), Plant Biotechnol., 18, 259-265.
[Uccelletti 2004] Uccelletti, D.; OCallaghan, C.; Berninsone, P.; Zemtseva, I.; Abeijon, C.; Hirschberg, C.B. ire-1-dependent transcriptional up-regulation of a lumenal uridine diphosphatase from Caenorhabditis elegans (2004), J. Biol. Chem., 279, 27390-27398.
[Nishiwaki 2004] Nishiwaki, K.; Kubota, Y.; Chigira, Y.; Roy, S.K.; Suzuki, M.; Schvarzstein, M.; Jigami, Y.; Hisamoto, N.; Matsumoto, K. An NDPase links ADAM protease glycosylation with organ morphogenesis in C. elegans (2004), Nat. Cell Biol., 6, 31-37.
[Martin-Satue 2009] Martin-Satue, M.; Lavoie, E.G.; Pelletier, J.; Fausther, M.; Csizmadia, E.; Guckelberger, O.; Robson, S.C.; Sevigny, J. Localization of plasma membrane bound NTPDases in the murine reproductive tract (2009), Histochem. Cell Biol., 131, 615-628.
[Lavoie 2011] Lavoie, E.G.; Gulbransen, B.D.; Martin-Satue, M.; Aliagas, E.; Sharkey, K.A.; Sevigny, J. Ectonucleotidases in the digestive system: focus on NTPDase3 localization (2011), Am. J. Physiol. Gastrointest. Liver Physiol., 300, G608-G620.
[Kauffenstein 2010] Kauffenstein, G.; Fuerstenau, C.R.; DOrleans-Juste, P.; Sevigny, J. The ecto-nucleotidase NTPDase1 differentially regulates P2Y1 and P2Y2 receptor-dependent vasorelaxation (2010), Br. J. Pharmacol., 159, 576-585.
[Tanaka 2011] Tanaka, K.; Nguyen, C.T.; Libault, M.; Cheng, J.; Stacey, G. Enzymatic activity of the soybean ecto-apyrase GS52 is essential for stimulation of nodulation (2011), Plant Physiol., 155, 1988-1998.
[Lopez-Esparza 2013] Lopez-Esparza, A.; Alvarez-Vargas, A.; Mora-Montes, H.M.; Hernandez-Cervantes, A.; Del Carmen Cano-Canchola, M.; Flores-Carreon, A. Isolation of Sporothrix schenckii GDA1 and functional characterization of the encoded guanosine diphosphatase activity (2013), Arch. Microbiol., 195, 499-506.
[Krug 2013] Krug, U.; Totzauer, R.; Zebisch, M.; Straeter, N. The ATP/ADP substrate specificity switch between Toxoplasma gondii NTPDase1 and NTPDase3 is caused by an altered mode of binding of the substrate base (2013), ChemBioChem, 14, 2292-2300.
[Chiu 2015] Chiu, T.Y.; Lao, J.; Manalansan, B.; Loque, D.; Roux, S.J.; Heazlewood, J.L. Biochemical characterization of Arabidopsis APYRASE family reveals their roles in regulating endomembrane NDP/NMP homoeostasis (2015), Biochem. J., 472, 43-54 .
[Tomoike 2016] Tomoike, F.; Tsunetou, A.; Kim, K.; Nakagawa, N.; Kuramitsu, S.; Masui, R. A putative adenosine kinase family protein possesses adenosine diphosphatase activity (2016), Biosci. Biotechnol. Biochem., 80, 2138-2143 .
[Delgado-Carmona 2015] Delgado-Carmona, J.D.; Ramirez-Quijas, M.D.; Vega-Gonzalez, A.; Lopez-Romero, E.; Cuellar-Cruz, M. Changes in GDPase/UDPase enzymatic activity in response to oxidative stress in four Candida species (2015), Folia Microbiol. (Praha), 60, 343-350 .
[Imae 2016] Imae, K.; Saito, Y.; Kizaki, H.; Ryuno, H.; Mao, H.; Miyashita, A.; Suzuki, Y.; Sekimizu, K.; Kaito, C. Novel nucleoside diphosphatase contributes to Staphylococcus aureus virulence (2016), J. Biol. Chem., 291, 18608-18619 .